otenzepad
Sus scrofa, Comparative Toxicogenomics Database, MeSH C048593

Interactions in context:
- otenzepad inhibits the reaction [Quinuclidinyl Benzilate binds to CHRM2 protein] (PMID 8744975)
